Secretion of toxins

Organism: Homo sapiens
Source: Reactome R-HSA-9760173; GO: translocation of peptides or proteins into host (GO:0042000)

Toxins are the virulence factors with the strongest direct effect on host metabolism. Expression of a toxin, together with its secretion machinery, changes any commensal organism into a pathogen. In enterobacteria, toxin and supportive genes can be located on the chromosomal genome or on a plasmid. In both cases they can also be part of a provirus. This means for most toxins that virulence is transferable, and its taxonomic range depends on the taxonomic specificity of the respective mobile element (Sonea, 1987).
Several types of toxins are found in enterobacteria. Heat-labile enterotoxins (LT) belong to the AB5 type of toxins present in many pathogens outside the enterobacteria, forming a heterohexamer protein complex. Heat-stable enterotoxins (ST) in contrast are small protein monomers. Genes of most members of both toxin types can be found on mobile elements, and are not restricted to specific strains (Turner et al, 2006; Wang et al, 2019). Export of LT through the bacterial outer membrane is facilitated by the type II secretion system (Mudrak & Kuehn, 2010). ST proteins get exported by an efflux-pump complex containing the TolC pore (Zhu et al, 2018).
Mechanisms of enteropathogenic E.coli toxicity to the host cell include activation of adenylate cyclase by LT and of guanylate cyclase C by ST, causing the opening of ion channels and subsequent diarrhea (reviewed by Zhang et al., 2022). Extraintestinal pathogenic E.coli strains may also secrete proteases; their host interactions are largely unknown (reviewed in Tapader et al., 2019).
PMID: 30626031, 20097854, 3304076, 17050815, 35358002, 30940425, 30126899

Part of: Infection with Enterobacteria

Steps, following the curated links (steps without a link are placed after those that make their inputs):

Step 1. SecA:SecYEG transports proteins from cytosol to periplasmic space
Reaction: Sec translocase cargo [cytosol] + H2O [cytosol] + ATP [cytosol] → Sec translocase cargo [periplasmic space] + ADP [cytosol] + Pi [cytosol]
Catalysed by: SecA:SecYEG [plasma membrane], protein-exporting ATPase activity (active unit: SecA) (EC 7.4.2.8)
The Sec family of protein transmembrane transport complexes is found in prokaryote cytoplasmic membranes and eukaryote ER membranes. Proteins marked for Sec export universally contain a hydrophobic signal sequence which is cleaved during translocation. In bacteria the Sec core consists of the complex of SecA with the SecY:SecE:SecG complex (Pugsley, 1993; Rapoport et al, 2017). Transport through the SecYEG translocation channel is energized via ATP hydrolysis by the SecA ATPase (Robson et al., 2009). Due to its signal sequence it is highly likely that heat-stable enterotoxin STa is exported to the bacterial periplasm by SecA:SecYEG and cleaved by the LepB endopeptidase.
Where:
  Sec translocase cargo = any of pre-EltA, pre-EltB, prepro-STa
  prepro-STa = any of prepro-Sta1, prepro-Sta2, prepro-Sta3
  SecA:SecYEG = complex of SecYEG, SecA:Zn2+
  SecYEG = complex of SecG, SecY, SecE
  SecA:Zn2+ = complex of SecA, Zn2+
PMID: 28564553, 19273842, 8096622
Followed by: step 7, step 2, step 6

Step 2. LepB cleaves prepro-STa
Reaction: prepro-STa → pro-STa
Location: periplasmic space
Catalysed by: LepB [plasma membrane], serine-type endopeptidase activity (EC 3.4.21.-)
Due to its signal sequence it is highly likely that heat-stable enterotoxin STa is cleaved by the LepB endopeptidase (signal peptidase I) (Zalucki et al., 2017).
Where:
  pro-STa = any of pro-Sta1, pro-Sta2, pro-Sta3
PMID: 28088521
Followed by: step 3

Step 3. Unknown peptidase cleaves pro-STa
Reaction: pro-STa → STa-SH
Location: periplasmic space
Catalysed by: Unknown peptidase, endopeptidase activity
The E.coli heat-stable enterotoxin I propeptide (pro-STa) gets cleaved by an unknown peptidase in the bacterial periplasm (Yamanaka et al, 1997). There are also reports about pro-STa exported and processed extracellularly (Rasheed et al, 1990; Yang et al, 1992) but it is not possible at the moment to differentiate the case of a co-exported peptidase from purely extracellular cleavage.
Where:
  STa-SH = any of Sta1-SH, Sta2-SH, Sta3-SH
PMID: 2187146, 1474896, 9171378
Followed by: step 4

Step 4. DsbA catalyzes disulfide crosslink formation on STa
Reaction: STa-SH → STa
Location: periplasmic space
Catalysed by: DsbA, protein disulfide isomerase activity (EC 5.3.4.1)
Heat-stable enterotoxins (STa) in their active form contain three disulfide bonds. The addition of these bonds is catalyzed by the thiol:disulfide interchange protein DsbA which transfers its disulfide bond to other proteins and is reduced in the process. The location of DsbA in the periplasm makes it likely that bond formation happens there, however, as unlinked STa can be secreted, disulfide linkage might take place extracellularly, as well (Shimonishi et al, 1987; Yamanaka et al, 1994; Yamanaka et al, 1997; Batisson & der Vartanian, 2000).
Where:
  STa = any of Sta1 {L-cystine (cross-link) at 59, L-cystine (cross-link) at 60, L-cystine (cross-link) at 63}, Sta2 {L-cystine (cross-link) at 59, L-cystine (cross-link) at 60, L-cystine (cross-link) at 63}, Sta3 {L-cystine (cross-link) at 59, L-cystine (cross-link) at 60, L-cystine (cross-link) at 63}
PMID: 10744753, 3552731, 8188592, 9171378
Followed by: step 5

Step 5. TolC complex exports STa
Reaction: STa [periplasmic space] → STa [extracellular region]
Catalysed by: Tripartite (TolC) efflux pumps [cell outer membrane], porin activity (active unit: TolC trimer)
Escherichia coli heat-stable enterotoxins (STa) are secreted from the periplasm by efflux complexes containing the TolC outer membrane channel trimer. In particular, a TolC deletion mutant does not secrete Sta1 (STh) (Zhu et al, 2018). TolC functions in conjunction with multiple transporters like AcrAB and MacAB (Zgurskaya et al, 2011).
Where:
  Tripartite (TolC) efflux pumps = any of AcrA:AcrB:TolC, AcrA:AcrD:TolC, MacA:MacB:TolC
  AcrA:AcrB:TolC = complex of AcrA, AcrB, TolC trimer
  TolC trimer = complex of 3 TolC
  AcrA:AcrD:TolC = complex of AcrA, AcrD, TolC trimer
  MacA:MacB:TolC = complex of MacA, MacB, TolC trimer
PMID: 21954395, 30126899

Step 6. LepB cleaves pre-EltA
Reaction: pre-EltA → EltA
Location: periplasmic space
Catalysed by: LepB [plasma membrane], serine-type endopeptidase activity (EC 3.4.21.-)
Due to its signal sequence it is highly likely that EltA is cleaved by the LepB endopeptidase (signal peptidase I) (Zalucki et al., 2017).
PMID: 28088521
Followed by: step 8

Step 7. LepB cleaves pre-EltB
Reaction: pre-EltB → EltB
Location: periplasmic space
Catalysed by: LepB [plasma membrane], serine-type endopeptidase activity (EC 3.4.21.-)
Due to its signal sequence it is highly likely that EltB is cleaved by the LepB endopeptidase (signal peptidase I) (Zalucki et al., 2017).
PMID: 28088521
Followed by: step 8

Step 8. EltA binds EltB
Reaction: 5 EltB + EltA → LT
Location: periplasmic space
Heat-labile enterotoxin (LT) from enterotoxigenic Escherichia coli (ETEC) is a complex of one EltA and five EltB subunits, belonging to the AB5 toxin family which also contains cholera toxin. As the components EltA and EltB are separately exported from the cytosol, binding probably happens in the periplasm (van den Akker, 1996).
Where:
  LT = complex of 5 EltB, EltA
PMID: 8762150
Followed by: step 9

Step 9. GspD2:GspC2:GspS2 transports LT from periplasmic to extracellular space
Reaction: LT [periplasmic space] → LT [extracellular region]
Catalysed by: GspD2:GspC2:GspS2 [periplasmic space], transmembrane protein transporter activity (active unit: GspD2:GspS2 pentadecamer)
E. coli heat-labile enterotoxin (LT) is secreted from the periplasm by the type II secretion system (T2SS) (Tauschek et al, 2002; Mudrak & Kuehn, 2010; Reichow et al, 2011; Horstman & Kuehn, 2012; Lu et al, 2016). The main and characteristic part of the T2SS in double-walled prokaryotes is a transporter complex that spans from the plasma membrane to the cell outer membrane. Its structural core consists of the anchor GspC2, located on the periplasmic side of the plasma membrane, bound to the outer membrane secretin, a pore complex consisting of fifteen units of GspD2 and fifteen units of GspS2. For the moving parts, T2SS has been proposed to assemble a filamentous structure termed “pseudopilus” to push exoproteins through the secretin channel, acting as a piston (Nivaskumar & Francetic, 2014; Yin et al, 2018).
Where:
  GspD2:GspC2:GspS2 = complex of GspC2, GspD2:GspS2 pentadecamer
  GspD2:GspS2 pentadecamer = complex of 15 GspD2, 15 GspS2
PMID: 22585966, 21406971, 12087095, 27430271, 20097854, 29632366, 12011463, 24389250

Step 10. Bam complex inserts Hbp into outer membrane
Reaction: Hbp:Chaperones [periplasmic space] → Periplasmic chaperones [periplasmic space] + hbp [cell outer membrane]
Catalysed by: Bam complex [cell outer membrane], membrane insertase activity
The bacterial β-Barrel Assembly Machinery (Bam) complex inserts Serine protease autotransporters of Enterobacteriaceae (SPATEs) like Hbp into the outer membrane (Jain et al., 2007; Ieva et al., 2009; Hagan et al., 2010; Rossiter et al., 2011; Hagan & Kahne, 2011; Iadanza et al., 2016; reviewed in Ruiz-Perez & Nataro, 2020; Xu et al., 2023). The SPATEs Hbp, EspP and EspC are previously bound to periplasmic chaperones (SurA, DegP, Skp, FkpA) (Sherlock et al., 2005; Ruiz-Perez et al., 2009; Orth et al., 2010; Ruiz-Perez et al., 2010; Abreu et al., 2015; reviewed in Ruiz-Perez & Nataro, 2020). SPATE expression is prevalent in extraintestinal E.coli (ExPEC) strains where the released proteases are responsible for tissue damage and cleavage of molecules of the complement system, which is a key feature for the establishment of infection in the bloodstream (Freire et al., 2020).
Where:
  Hbp:Chaperones = complex of Periplasmic chaperones, hbp
  Periplasmic chaperones = any of degP, fkpA, skp, surA
  Bam complex = complex of bamC, bamB, bamA, bamE, bamD
PMID: 19734313, 27686148, 15784535, 21823654, 23689588, 21327044, 20643852, 25583166, 20378773, 37175168, 19850876, 17513479, 21665980, 31965549
Followed by: step 11

Step 11. Hbp cis-autocleaves
Reaction: H2O [periplasmic space] + hbp [cell outer membrane] → Hbp(1101-1377) [cell outer membrane] + Hbp(53-1100) [extracellular region]
Catalysed by: hbp [cell outer membrane], serine-type endopeptidase activity (EC 3.4.21.-)
Serine protease autotransporters of Enterobacteriaceae (SPATEs) like Hbp transport their protease domain through their pore domain and cleave it in cis, releasing it to extracellular space (Otto et al., 1998; Drago-Serrano et al., 2006; reviewed in Ruiz-Peres & Nataro, 2020; Clarke et al., 2022). SPATE expression is prevalent in extraintestinal E.coli (ExPEC) strains where the released proteases are responsible for tissue damage and cleavage of molecules of the complement system, which is a key feature for the establishment of infection in the bloodstream (Freire et al., 2020).
PMID: 9743528, 17107418, 35860281, 23689588, 31965549
Leads on, in another pathway, to: Hbp(53-1100) cleaves hemoglobin (in Heme assimilation); EspC(54-1018) cleaves hemoglobin (in Heme assimilation)

Step 12. HlyB:HlyD:TolC transports HlyA from cytosol to periplasm
Reaction: HlyA [cytosol] → HlyA [periplasmic space]
Catalysed by: HlyB:HlyD:TolC [cell outer membrane], protein-exporting ATPase activity (active unit: hlyB) (EC 7.4.2.8)
E. coli strains causing extraintestinal infections secrete α-hemolysin HlyA via the HlyBD:TolC type 1 secretion system (T1SS). The system consists of a porin TolC trimer in the outer membrane, the ATPase inner membrane pump HlyB, and a binding protein, HlyD. The TolC trimer projects an α-helical tunnel across the periplasm, ending at the inner membrane transporter. The transport consists of two reactions, both catalyzed by the periplasm-spanning complex. In the first reaction catalyzed by the HlyB subunit, one molecule of ATP is spent for the export of HlyA out of the cytosol (Schlör et al., 1997; reviewed by Alav et al., 2021).
HlyA is a porin of the RTX prokaryotic toxin family. It causes leakage and destruction of host epithelial cells, contributing to pathogenicity. Destroyed erythrocytes release hemoglobin which is subsequently cleaved by proteases, making host iron available to the bacterium. HlyA is encoded by several genes in E.coli plasmids and its genome (Felmlee et al., 1985; Cross et al., 1990; Suttorp et al., 1990; reviewed in Braun et al., 1993).
Where:
  HlyA = any of HlyA
  HlyB:HlyD:TolC = complex of hlyD, hlyB, TolC trimer
PMID: 3891743, 8137117, 9393456, 2121650, 33909410, 1689714
Followed by: step 13

Step 13. HlyB:HlyD:TolC transports HlyA from periplasm to extracellular space
Reaction: HlyA [periplasmic space] → HlyA [extracellular region]
Catalysed by: HlyB:HlyD:TolC [cell outer membrane], porin activity (active unit: TolC trimer)
E. coli strains causing extraintestinal infections secrete α-hemolysin HlyA via the HlyBD:TolC type 1 secretion system (T1SS). The system consists of a porin TolC trimer in the outer membrane, the ATPase inner membrane pump HlyB, and a binding protein, HlyD. The tolC trimer projects an α-helical tunnel across the periplasm, ending at the inner membrane transporter. The transport consists of two reactions, both catalyzed by the periplasm-spanning complex. In the second reaction catalyzed by the TolC trimer, HlyA diffuses to extracellular space (Schlör et al., 1997; reviewed by Alav et al., 2021).
HlyA is a porin of the RTX prokaryotic toxin family. It causes leakage and destruction of host epithelial cells, contributing to pathogenicity. Destroyed erythrocytes release hemoglobin which is subsequently cleaved by proteases, making host iron available to the bacterium. HlyA is encoded by several genes in E.coli plasmids and its genome (Felmlee et al., 1985; Cross et al., 1990; Suttorp et al., 1990; reviewed in Braun et al., 1993).
PMID: 3891743, 8137117, 9393456, 2121650, 33909410, 1689714

Step 14. HlyE-loaded OMV leaves cell
Reaction: 12 hlyE [cell outer membrane] → HlyE dodecamer [bacterial outer membrane vesicle]
Outer-membrane vesicles (OMVs) containing the pore-forming toxin Hemolysin E (HlyE; aka cytolysin A, ClyA; aka silent haemolysin, SheA) are constantly being discharged from the surface of HlyE-expressing E. coli during bacterial growth. HlyE binds cholesterol, and pore formation by oligomeric assemblies of HlyE in a membrane is stimulated if the membrane contains cholesterol. After the OMVs fuse with host epithelial cells, the pore causes leakage and destruction of these cells, contributing to pathogenicity. Destroyed erythrocytes release hemoglobin which is subsequently cleaved by proteases, making host iron available to the bacterium. The exact mechanism of OMV formation is unclear (Oscarsson et al., 1999; Lai et al., 2000; Wai et al., 2003; Ludwig et al., 2004; reviewed in Roderer & Glockshuber, 2016).
Where:
  HlyE dodecamer = complex of 12 hlyE
PMID: 10858262, 14532000, 28630151, 10383763, 15292132

Members (0): 
Escherichia coli genes: eltA, eltB, hbp, hlyA, hlyB, hlyD, sta1, sta2, sta3
Escherichia coli K-12 genes: acrA, acrB, acrD, bamA, bamB, bamC, bamD, bamE, degP, dsbA, fkpA, hlyE, lepB, macA, macB, secA, secE, secG, secY, skp, surA, tolC
Escherichia coli ETEC H10407 genes: gspC2, gspD2, gspS2